Organism: Homo sapiens
Source: TRRUST v2
Content: regulatory links found by sentence-based text mining and checked by hand

Repressed targets (1):
- RUNX2 (RUNX family transcription factor 2): PMID 16140555

Targets, direction not stated (1):
- KLK3 (kallikrein related peptidase 3): PMID 14680804

Transcription factor: TRPS1 (transcriptional repressor GATA binding 1)
